2-(5-benzo(1,3)dioxol-5-yl-2-tert-butyl-3H-imidazol-4-yl)-6-methylpyridine hydrochloride
Homo sapiens, Comparative Toxicogenomics Database, MeSH C519132

2-(5-benzo(1,3)dioxol-5-yl-2-tert-butyl-3H-imidazol-4-yl)-6-methylpyridine hydrochloride results in increased expression of protein:
- HMOX1, NFE2L2 (PMID 30804470)

Interactions in context:
- 2-(5-benzo(1,3)dioxol-5-yl-2-tert-butyl-3H-imidazol-4-yl)-6-methylpyridine hydrochloride inhibits the reaction [Ketamine results in increased expression of ACTA2 protein] (PMID 28331066)
- 2-(5-benzo(1,3)dioxol-5-yl-2-tert-butyl-3H-imidazol-4-yl)-6-methylpyridine hydrochloride inhibits the reaction [[Cadmium Chloride results in increased abundance of Cadmium] which results in increased phosphorylation of AKT1 protein] (PMID 30804470)
- 2-(5-benzo(1,3)dioxol-5-yl-2-tert-butyl-3H-imidazol-4-yl)-6-methylpyridine hydrochloride inhibits the reaction [[Cadmium Chloride results in increased abundance of Cadmium] which results in increased cleavage of CASP3 protein] (PMID 30804470)
- 2-(5-benzo(1,3)dioxol-5-yl-2-tert-butyl-3H-imidazol-4-yl)-6-methylpyridine hydrochloride inhibits the reaction [Ketamine results in decreased expression of CDH1 protein] (PMID 28331066)
- 2-(5-benzo(1,3)dioxol-5-yl-2-tert-butyl-3H-imidazol-4-yl)-6-methylpyridine hydrochloride inhibits the reaction [palbociclib results in increased expression of CDH2 protein] (PMID 22869556)
- 2-(5-benzo(1,3)dioxol-5-yl-2-tert-butyl-3H-imidazol-4-yl)-6-methylpyridine hydrochloride inhibits the reaction [palbociclib results in increased expression of CDKN2B protein] (PMID 22869556)
- 2-(5-benzo(1,3)dioxol-5-yl-2-tert-butyl-3H-imidazol-4-yl)-6-methylpyridine hydrochloride inhibits the reaction [palbociclib results in increased expression of CTNNB1 protein] (PMID 22869556)
- 2-(5-benzo(1,3)dioxol-5-yl-2-tert-butyl-3H-imidazol-4-yl)-6-methylpyridine hydrochloride inhibits the reaction [[Cadmium Chloride results in increased abundance of Cadmium] which results in increased expression of H2AX protein] (PMID 30804470)
- 2-(5-benzo(1,3)dioxol-5-yl-2-tert-butyl-3H-imidazol-4-yl)-6-methylpyridine hydrochloride promotes the reaction [erastin results in increased expression of HMOX1 protein] (PMID 30804470)
- NFE2L2 protein affects the reaction [2-(5-benzo(1,3)dioxol-5-yl-2-tert-butyl-3H-imidazol-4-yl)-6-methylpyridine hydrochloride promotes the reaction [erastin results in increased expression of HMOX1 protein]] (PMID 30804470)
- 2-(5-benzo(1,3)dioxol-5-yl-2-tert-butyl-3H-imidazol-4-yl)-6-methylpyridine hydrochloride inhibits the reaction [Uric Acid promotes the reaction [Lipopolysaccharides results in increased secretion of IL1B protein]] (PMID 36850003)
- 2-(5-benzo(1,3)dioxol-5-yl-2-tert-butyl-3H-imidazol-4-yl)-6-methylpyridine hydrochloride inhibits the reaction [Uric Acid inhibits the reaction [Lipopolysaccharides results in increased secretion of IL1RN protein]] (PMID 36850003)
- 2-(5-benzo(1,3)dioxol-5-yl-2-tert-butyl-3H-imidazol-4-yl)-6-methylpyridine hydrochloride inhibits the reaction [[Cadmium Chloride results in increased abundance of Cadmium] which results in increased phosphorylation of MAP1LC3B protein] (PMID 30804470)
- 2-(5-benzo(1,3)dioxol-5-yl-2-tert-butyl-3H-imidazol-4-yl)-6-methylpyridine hydrochloride inhibits the reaction [[Cadmium Chloride results in increased abundance of Cadmium] which results in increased phosphorylation of MAPK1 protein] (PMID 30804470)
- 2-(5-benzo(1,3)dioxol-5-yl-2-tert-butyl-3H-imidazol-4-yl)-6-methylpyridine hydrochloride inhibits the reaction [[Cadmium Chloride results in increased abundance of Cadmium] which results in increased phosphorylation of MAPK3 protein] (PMID 30804470)
- 2-(5-benzo(1,3)dioxol-5-yl-2-tert-butyl-3H-imidazol-4-yl)-6-methylpyridine hydrochloride inhibits the reaction [[Cadmium Chloride results in increased abundance of Cadmium] which results in increased phosphorylation of MAPK8 protein] (PMID 30804470)
- [2-(5-benzo(1,3)dioxol-5-yl-2-tert-butyl-3H-imidazol-4-yl)-6-methylpyridine hydrochloride co-treated with erastin] results in increased expression of NFE2L2 protein (PMID 30804470)
- 2-(5-benzo(1,3)dioxol-5-yl-2-tert-butyl-3H-imidazol-4-yl)-6-methylpyridine hydrochloride inhibits the reaction [[Cadmium Chloride results in increased abundance of Cadmium] which results in increased cleavage of PARP1 protein] (PMID 30804470)
- 2-(5-benzo(1,3)dioxol-5-yl-2-tert-butyl-3H-imidazol-4-yl)-6-methylpyridine hydrochloride inhibits the reaction [[Cadmium Chloride results in increased abundance of Cadmium] which results in increased phosphorylation of SMAD3 protein] (PMID 30804470)
- 2-(5-benzo(1,3)dioxol-5-yl-2-tert-butyl-3H-imidazol-4-yl)-6-methylpyridine hydrochloride inhibits the reaction [palbociclib results in increased expression of SNAI2 protein] (PMID 22869556)

Effects on cell and tissue processes:
- 2-(5-benzo(1,3)dioxol-5-yl-2-tert-butyl-3H-imidazol-4-yl)-6-methylpyridine hydrochloride inhibits the reaction [[Cadmium Chloride results in increased abundance of Cadmium] which results in increased apoptotic process], in Kidney Tubules, Proximal, Cell Line, Transformed (PMID 30804470)
- 2-(5-benzo(1,3)dioxol-5-yl-2-tert-butyl-3H-imidazol-4-yl)-6-methylpyridine hydrochloride inhibits the reaction [erastin results in increased apoptotic process], in Kidney Tubules, Proximal, Cell Line, Transformed (PMID 30804470)
- 2-(5-benzo(1,3)dioxol-5-yl-2-tert-butyl-3H-imidazol-4-yl)-6-methylpyridine hydrochloride promotes the reaction [palbociclib results in decreased cell population proliferation], in Pancreas, Cell Line, Tumor (PMID 22869556)
- 2-(5-benzo(1,3)dioxol-5-yl-2-tert-butyl-3H-imidazol-4-yl)-6-methylpyridine hydrochloride inhibits the reaction [[Cadmium Chloride results in increased abundance of Cadmium] which results in decreased cellular metabolic process], in Kidney Tubules, Proximal, Cell Line, Transformed (PMID 30804470)
- 2-(5-benzo(1,3)dioxol-5-yl-2-tert-butyl-3H-imidazol-4-yl)-6-methylpyridine hydrochloride inhibits the reaction [erastin results in decreased cellular metabolic process], in Kidney Tubules, Proximal, Cell Line, Transformed (PMID 30804470)
- NFE2L2 protein affects the reaction [2-(5-benzo(1,3)dioxol-5-yl-2-tert-butyl-3H-imidazol-4-yl)-6-methylpyridine hydrochloride inhibits the reaction [erastin results in decreased cellular metabolic process]], in Kidney Tubules, Proximal, Cell Line, Transformed (PMID 30804470)
